Organism: Homo sapiens
Source: TRRUST v2
Content: regulatory links found by sentence-based text mining and checked by hand

Activated targets (11):
- BAALC (BAALC binder of MAP3K1 and KLF4): PMID 22493267
- CCL3 (C-C motif chemokine ligand 3): PMID 12771199
- CD34 (CD34 molecule): PMID 21873977
- GP1BA (glycoprotein Ib platelet subunit alpha): PMID 17725493
- IL2 (interleukin 2): PMID 17466384
- ITGA2B (integrin subunit alpha 2b): PMID 12576332, 17725493, 18316480
- JUN (Jun proto-oncogene, AP-1 transcription factor subunit): PMID 20959602
- LGALS3 (galectin 3): PMID 19020999
- MECOM (MDS1 and EVI1 complex locus): PMID 22689058
- NCAM1 (neural cell adhesion molecule 1): PMID 16892559
- SPI1 (Spi-1 proto-oncogene): PMID 12576332, 18316480

Repressed targets (6):
- IL3 (interleukin 3): PMID 15735013
- MAD2L1 (mitotic arrest deficient 2 like 1): PMID 20190817
- MYH10 (myosin heavy chain 10): PMID 22395608
- NF1 (neurofibromin 1): PMID 15988004
- SYMPK (symplekin scaffold protein): PMID 19328795
- VEGFA (vascular endothelial growth factor A): PMID 21447743

Targets reported both ways (1):
- PF4 (platelet factor 4): PMID 21129147, 17150917, 23848403

Targets, direction not stated (22):
- ALOX12 (arachidonate 12-lipoxygenase, 12S type): PMID 20181616
- BPI (bactericidal permeability increasing protein): PMID 14623259
- CCND2 (cyclin D2): PMID 19379567
- CD6 (CD6 molecule): PMID 19446338
- CSF1 (colony stimulating factor 1): PMID 9632776
- CSF1R (colony stimulating factor 1 receptor): PMID 8585955, 9209363
- CSF2 (colony stimulating factor 2): PMID 20439113
- ELANE (elastase, neutrophil expressed): PMID 16247445
- FHL2 (four and a half LIM domains 2): PMID 18768464
- ITGB2 (integrin subunit beta 2): PMID 12855590
- KLF4 (KLF transcription factor 4): PMID 19328795
- KLK3 (kallikrein related peptidase 3): PMID 16237704
- MIR27A (microRNA 27a): PMID 23752185
- MPL (MPL proto-oncogene, thrombopoietin receptor): PMID 18687690
- MPO (myeloperoxidase): PMID 11023523
- MYL9 (myosin light chain 9): PMID 20876458, 22898599
- NFKB1 (nuclear factor kappa B subunit 1): PMID 19686049
- PIK3CD (phosphatidylinositol-4,5-bisphosphate 3-kinase catalytic subunit delta): PMID 19638627
- PRKCQ (protein kinase C theta): PMID 21252065
- RELA (RELA proto-oncogene, NF-kB subunit): PMID 19686049
- SLC22A4 (solute carrier family 22 member 4): PMID 15184985, 17142562, 18328148
- TIMP1 (TIMP metallopeptidase inhibitor 1): PMID 15051730

Transcription factor: RUNX1 (RUNX family transcription factor 1)
